MetaCyc pathway: vanillin biosynthesis I

4 reactions in ModelSEED biochemistry, ordered through shared intermediates.

1. rxn25201 | RXN-8871.c | H2O + 4-Coumarate <=> Acetate + p-Hydroxybenzaldehyde | EC 3.5.1.-; dG'0 -0.4 +/- 0.4 kcal/mol (eQuilibrator)
2. rxn25202 | RXN-8872.c | O2 + p-Hydroxybenzaldehyde + Reduced-Flavoproteins <=> H2O + H+ + Protocatechualdehyde + Oxidized-Flavoproteins | EC 1.14.14.1
3. rxn25203 | RXN-8873.c | S-Adenosyl-L-methionine + Protocatechualdehyde <=> S-Adenosyl-homocysteine + H+ + Vanillin | EC 2.1.1.-
4. rxn42233 | unnamed reaction | O2 + p-Hydroxybenzaldehyde + Reduced flavin <=> H2O + H+ + Flavin + Protocatechualdehyde

Classes: Phenylpropanoid Derivative Biosynthesis; Secondary Metabolite Biosynthesis